# Prostatic acid phosphatase (gene ACPP, UniProt P15309, HMDBP00098, locus 3q22.1); also called PAP, 5'-nucleotidase, Ecto-5'-nucleotidase, Thiamine monophosphatase, 5'-NT, TMPase

Organism: Homo sapiens
Type: enzyme
EC: 3.1.3.2, 3.1.3.5, 3.1.3.48
Location: Single-pass type I membrane protein; Isoform 2:Lysosome membrane
General function: Involved in acid phosphatase activity
Specific function: A non-specific tyrosine phosphatase that dephosphorylates a diverse number of substrates under acidic conditions (pH 4-6) including alkyl, aryl, and acyl orthophosphate monoesters and phosphorylated proteins. Has lipid phosphatase activity and inactivates lysophosphatidic acid in seminal plasma. Isoform 2: the cellular form also has ecto-5'-nucleotidase activity in dorsal root ganglion (DRG) neurons. Generates adenosine from AMP which acts as a pain suppressor. Acts as a tumor suppressor of prostate cancer through dephosphorylation of ERBB2 and deactivation of MAPK-mediated signaling.
Domains: Acid_phosphat_A (PF00328)

## Reactions
A phosphate monoester + Water = an alcohol + Phosphate (experimental data)
A 5'-ribonucleotide + Water = a ribonucleoside + Phosphate (experimental data)
reaction R00548 (experimental data)

## Pathways
Riboflavin metabolism (map00740)

## Associated metabolites
Riboflavin; Tartaric acid; 4-Nitrophenol; Phosphate; Flavin mononucleotide; Water; D-Mannose (PMID 17139284, 17016423, 10592235)

## Gene Ontology
Biological process: adenosine metabolic process; purine nucleobase metabolic process; nucleotide metabolic process
Cellular component: secretory granule; apical part of cell; intracellular; lysosomal membrane; integral to membrane; extracellular region; plasma membrane; Golgi cisterna; filopodium; multivesicular body
Function: catalytic activity; hydrolase activity, acting on ester bonds; hydrolase activity; phosphoric ester hydrolase activity; phosphatase activity; acid phosphatase activity
Molecular function: 5'-nucleotidase activity; acid phosphatase activity; choline binding

## References
PMID 15489334, PMID 1375464, PMID 1989985, PMID 2712834, PMID 2842184, PMID 2395659, PMID 7951074, PMID 17897319, PMID 9804805